Organism: Bacillales
Source: RegPrecise 3
Regulator type: Transcription factor
Regulation mode: repressor
Genomes: Bacillus subtilis subsp. subtilis str. 168 (4 genes); Bacillus cereus ATCC 14579 (4 genes); Bacillus licheniformis DSM 13 (6 genes); Paenibacillus sp. JDR-2 (4 genes)
Most common sites: ATGACAT-(0)-TTGTCAT, ATGACAT-(0)-TTGTCAC, ATGACAA-(0)-TTGTCAT

Regulated gene orthologs, most conserved first:
- yvfR (Putative ABC efflux transporter ATP-binding protein): 4 of 4 genomes (BSU34090, BC5355, BLi04298, Pjdr2_0716)
- yvfS (Putative ABC transporter permease): 4 of 4 genomes (BSU34080, BC5354, BLi04299, Pjdr2_0717)
- yvfT (Two-component sensor histidine kinase): 4 of 4 genomes (BSU34070, BC5353, BLi04303, Pjdr2_0718)
- yvfU (Two-component response regulator): 4 of 4 genomes (BSU34060, BC5352, BLi04304, Pjdr2_0719)

Regulog: YvfU - Bacillales
Biological process: Metabolite transport
Effector: YvfT, sensor histidine kinase
Regulator family: LuxR
